Organism: Homo sapiens
Source: CORUM
Cell line: HEK293T cells
Purification: coimmunoprecipitation; pull down
Reference: PMID 20628368

Subunits (2):
- HSP90AA1 (heat shock protein 90 alpha family class A member 1): Heat shock protein HSP 90-alpha
- TOMM70 (translocase of outer mitochondrial membrane 70): Mitochondrial import receptor subunit TOM70

Complex: HSP90-TOMM70 complex
Tom70 modulates IRF3-mediated antiviral responses. The direct interaction between Tom70 and Hsp90 is essential for IRF3 activation. The clamp domain (R192) of Tom70 interacts with the C-terminal motif (EEVD) of Hsp90, thus recruiting TBK1/IRF3 to mitochondria. Disruption of this interaction or mislocation of Tom70 sharply impairs activation of TBK1 and IRF3. Host antiviral responses are significantly boosted or crippled in the presence or absence of Tom70 (PMID:20628368). The interaction of TOM70 with HSP90 is essential for the induction of the antiviral interferon pathway. SARS-CoV-2 ORF9b protein binds TOM70 and forms a stable complex that prevents the interaction of TOM70 with Hsp90. This explains how SARS-CoV-2 can evade host immunity through the downregulation of IFN production in the host cell. (PMID:35643212) Since the authors did not specify HSP90, we used HSP90AA1.
Synonyms: HSP90-TOM70 complex
Functions: pattern recognition receptor signaling pathway; mitochondrial outer membrane; viral process; modulation by virus of host process; positive regulation of type I interferon production; innate immune response; defense response to virus; antiviral innate immune response
